SynGO synapse annotation of Htr1b
GO-CAM causal activity model. Organism: Rattus norvegicus.
Rationale: The authors used whole cell patch clamp recording from the calyx of held to show that application of 5HT attenuated EPSPs, and only agonists of 5HT1b receptor could mimick this effect (conversely for the respective antagonits). In addition, the authors found that 5HT affects the paired pulse ration thereby identifying its site of action as presynaptic.. Experimental description: Materials & Methods

Annotated activities:
1. voltage-gated calcium channel activity involved in regulation of presynaptic cytosolic calcium levels, enabled by Htr1b [PMID 17067296]
   occurs in: calyx of Held [PMID 17067296]

Gene products: Htr1b